[amino-group carrier protein]-C-terminal-gamma-(5-phospho-L-glutamyl)-L-glutamate (cpd42437) in ModelSEED biochemistry

Formed in:
- ATP + [amino-group carrier protein]-C-terminal-gamma-(L-glutamyl)-L-glutamate <=> ADP + [amino-group carrier protein]-C-terminal-gamma-(5-phospho-L-glutamyl)-L-glutamate (rxn53341)
- NADP + Phosphate + [amino-group carrier protein]-C-terminal-gamma-(L-glutamyl-5-semialdehyde)-L-glutamate <=> NADPH + H+ + [amino-group carrier protein]-C-terminal-gamma-(5-phospho-L-glutamyl)-L-glutamate (rxn53346)